Reaction: UDP-D-galactose + Glucosylceramide <-> UDP + beta-D-Galactosyl-1,4-beta-D-glucosylceramide (SABIO-RK)

Homo sapiens: glucosylceramide beta-1,4-galactosyltransferase (EC 2.4.1.274), B4GALT6 (Q9UBX8). Source: UDPgalactose:glucosylceramide beta 1----4-galactosyltransferase activity in human proximal tubular cells from normal and familial hypercholesterolemic homozygotes (PMID 3099851).
  - Glucosylceramide + UDP-D-galactose => beta-D-Galactosyl-1,4-beta-D-glucosylceramide + UDP; tissue proximal tubule; cofactor Mg2+, Mn2+
  - Glucosylceramide + UDP-D-galactose => beta-D-Galactosyl-1,4-beta-D-glucosylceramide + UDP; tissue proximal tubule; cofactor Mn2+, Mg2+